MNXR130169: aldehyde oxidase

Reaction: 4-[[(7S)-7-Hydroxy-6,7-dihydro-5H-cyclopenta[d]pyrimidin-2-one-4-yl]amino]benzonitrile + H2O2 = 4-[[(7S)-7-Hydroxy-6,7-dihydro-5H-cyclopenta[e]pyrimidin-4-yl]amino]benzonitrile + O2 + H2O
Not balanced or not checked.
Compounds:
- 4-[[(7S)-7-Hydroxy-6,7-dihydro-5H-cyclopenta[d]pyrimidin-2-one-4-yl]amino]benzonitrile (MNXM166302; sabiorkM:26096)
- H2O2 (MNXM732620; chebi:16240), H2O2, charge 0, SMILES [H]OO[H]
- 4-[[(7S)-7-Hydroxy-6,7-dihydro-5H-cyclopenta[e]pyrimidin-4-yl]amino]benzonitrile (MNXM166303; sabiorkM:24720), C14H12N4O, charge 0, SMILES N#CC1=CC=C(NC2=NC=NC3=C2CC[C@@H]3O)C=C1
- O2 (MNXM735438; chebi:15379), O2, charge 0, SMILES O=O
- H2O (WATER; mnx:WATER), H2O, charge 0, SMILES [H]O[H]
EC numbers: 1.2.3.1 (aldehyde oxidase)

The same reaction in each source database:
- SABIO-RK 10937: H2O + O2 + 4-[[(7S)-7-Hydroxy-6,7-dihydro-5H-cyclopenta[d]pyrimidin-4-yl]amino]benzonitrile = H2O2 + 4-[[(7S)-7-Hydroxy-6,7-dihydro-5H-cyclopenta[d]pyrimidin-2-one-4-yl]amino]benzonitrile
